Organism: Homo sapiens
Source: CollecTRI2
Regulator class: DNA-binding transcription factor
Content: signed links from curated resources and from text mining of abstracts (ExTRI2); counts in brackets are statements of an increase or a decrease

Activated targets (48):
- SCN5A (sodium voltage-gated channel alpha subunit 5): ExTRI2 (2 up, 0 down); PMID 27894866
- ENO2 (enolase 2): ExTRI2; PMID 18259093
- SOX17 (SRY-box transcription factor 17): GEREDB; PMID 11092818
- MUC4 (mucin 4, cell surface associated): ExTRI2, GEREDB (4 up, 0 down); PMID 14986113, 17078870
- MUC17 (mucin 17, cell surface associated): ExTRI2 (2 up, 0 down); PMID 17078870, 14986113
- MUC5B (mucin 5B, oligomeric mucus/gel-forming): ExTRI2, NTNU Curated (4 up, 0 down); PMID 14986113, 21126317
- APOE (apolipoprotein E): ExTRI2; PMID 24199649
- ERBB3 (erb-b2 receptor tyrosine kinase 3): ExTRI2; PMID 12163407
- MYL3 (myosin light chain 3): NTNU Curated; PMID 11397003
- MUC6 (mucin 6, oligomeric mucus/gel-forming (gene/pseudogene)): ExTRI2; PMID 14986113
- ARHGAP9 (Rho GTPase activating protein 9): ExTRI2 (4 up, 0 down); PMID 35040754
- APAF1 (apoptotic peptidase activating factor 1): ExTRI2; PMID 16337738
- MYH7 (myosin heavy chain 7): NTNU Curated; PMID 10212267
- TGFBR1 (transforming growth factor beta receptor 1): ExTRI2; PMID 18718461
- LAMA5 (laminin subunit alpha 5): ExTRI2; PMID 37696869
- TTF1 (transcription termination factor 1): ExTRI2; PMID 9915795
- BMP4 (bone morphogenetic protein 4): GOA
- HPR (haptoglobin-related protein): ExTRI2 (3 up, 0 down); PMID 16452193
- JAG1 (jagged canonical Notch ligand 1): GOA
- LCT (lactase): ExTRI2, TFactS, NTNU Curated (5 up, 1 down); PMID 10097, 15178553, 12011060
- RB1 (RB transcriptional corepressor 1): ExTRI2; PMID 16452193
- QRSL1 (glutaminyl-tRNA amidotransferase subunit QRSL1): ExTRI2; PMID 10212267
- NOS3 (nitric oxide synthase 3): ExTRI2, GOA (2 up, 0 down); PMID 24766859, 22536403
- FABP1 (fatty acid binding protein 1): ExTRI2 (3 up, 0 down); PMID 16603485, 14715527
- HEY1 (hes related family bHLH transcription factor with YRPW motif 1): GOA
- MEF2C (myocyte enhancer factor 2C): GOA
- GNRH1 (gonadotropin releasing hormone 1): ExTRI2, GEREDB (2 up, 0 down); PMID 18259093
- ERBB2 (erb-b2 receptor tyrosine kinase 2): GOA
- NKX2-5 (NK2 homeobox 5): GEREDB; PMID 11397003, 10580005
- FABP2 (fatty acid binding protein 2): ExTRI2; PMID 9566909
- EPHB4 (EPH receptor B4): GOA
- MUC5AC (mucin 5AC, oligomeric mucus/gel-forming): ExTRI2; PMID 14986113
- MUC2 (mucin 2, oligomeric mucus/gel-forming): ExTRI2, GEREDB (4 up, 0 down); PMID 14986113, 17078870
- NOTCH1 (notch receptor 1): GOA
- TNNI3 (troponin I3, cardiac type): ExTRI2; PMID 9738004
- MUC1 (mucin 1, cell surface associated): ExTRI2; PMID 14986113
- TEK (TEK receptor tyrosine kinase): ExTRI2, GOA (2 up, 0 down); PMID 12163407
- CDH5 (cadherin 5): GOA
- MMP9 (matrix metallopeptidase 9): ExTRI2; PMID 35429678
- CTSS (cathepsin S): ExTRI2 (2 up, 0 down); PMID 35429678
- TBX20 (T-box transcription factor 20): GOA; PMID 21633169
- MMP2 (matrix metallopeptidase 2): ExTRI2; PMID 35429678
- SLC9A3 (solute carrier family 9 member A3): ExTRI2; PMID 12464626
- NRG1 (neuregulin 1): GOA
- PGR (progesterone receptor): ExTRI2, NTNU Curated (4 up, 0 down); PMID 16452193
- NPPA (natriuretic peptide A): ExTRI2, GOA, GEREDB, NTNU Curated (3 up, 1 down); PMID 10567378, 19779014
- TNNC1 (troponin C1, slow skeletal and cardiac type): ExTRI2, NTNU Curated (2 up, 0 down); PMID 9119112
- TMEM100 (transmembrane protein 100): ExTRI2 (3 up, 0 down); PMID 35358005

Repressed targets (15):
- AFP (alpha fetoprotein): ExTRI2; PMID 21048850
- ANGPT2 (angiopoietin 2): ExTRI2 (2 up, 1 down); PMID 35429678
- CD44 (CD44 molecule (IN blood group)): ExTRI2 (0 up, 2 down); PMID 32779438
- CTNNB1 (catenin beta 1): ExTRI2 (0 up, 3 down); PMID 30672133
- EPCAM (epithelial cell adhesion molecule): ExTRI2 (0 up, 2 down); PMID 32779438, 30672133
- IL13 (interleukin 13): ExTRI2 (0 up, 2 down); PMID 24199649
- KDR (kinase insert domain receptor): ExTRI2 (2 up, 1 down); PMID 35429678
- KLF4 (KLF transcription factor 4): ExTRI2; PMID 30672133
- MYC (MYC proto-oncogene, bHLH transcription factor): ExTRI2; PMID 32779438
- NANOG (Nanog homeobox): ExTRI2 (0 up, 2 down); PMID 32779438, 30672133
- NPPB (natriuretic peptide B): GOA
- PROM1 (prominin 1): ExTRI2 (0 up, 2 down); PMID 32779438
- RBPJ (recombination signal binding protein for immunoglobulin kappa J region): GOA
- SLC5A1 (solute carrier family 5 member 1): ExTRI2, TRRUST, GEREDB, NTNU Curated (2 up, 1 down); PMID 18656622
- SOX2 (SRY-box transcription factor 2): ExTRI2; PMID 32779438

Targets with no sign in the literature, given a positive sign by the database's default rules (2):
- PLAGL2 (PLAG1 like zinc finger 2): ExTRI2; PMID 35565203
- VCAM1 (vascular cell adhesion molecule 1): ExTRI2; PMID 23085565

Regulator: GATA5 (GATA binding protein 5)
